Phosphoglycerate kinase 2 (Phosphoglycerate kinase 2, chloroplastic, At1g56190, UniProt P50318)

Organism: Arabidopsis thaliana
EC: 2.7.2.3

Reactions catalysed:
Adenosine triphosphate + Glycerate-3-Phosphate => 1,3,-bisphophoglycerate + Adenosine diphosphate
Glycerate-3-Phosphate + Adenosine triphosphate => 1,3-Bisphosphoglycerate + Adenosine diphosphate